Isocitrates
Homo sapiens, Comparative Toxicogenomics Database, MeSH D007523

Effects on cell and tissue processes:
- [Isoniazid affects carboxylic acid metabolic process] which results in decreased abundance of Isocitrates, in Hep G2 Cells (PMID 40015660)
